EC 1.14.14.16: steroid 21-monooxygenase (BRENDA) (part 3 of 3)
Reaction: a C21 steroid + [reduced NADPH-hemoprotein reductase] + O2 = a 21-hydroxy-C21-steroid + [oxidized NADPH-hemoprotein reductase] + H2O

Protein in Bos taurus: beef [Ryan 1957, Hiwatashi 1981, Greenfield 1980, Narasimhulu 1985, Kominami 1980, Bumpus 1982]; studied in [Belanger 1995, Tosha 2008]; CYP21 (P00191) (expressed in Escherichia coli) [Arase 2006]; CYP21 (P00191) (gene CYP21A2 or C3B21RA) [Zhao 2012]; CYP21 (P00191) [Pallan 2015a]
Natural substrates and products in Bos taurus: a steroid + electron donor + O2 -> a 21-hydroxysteroid + oxidized electron donor + H2O (essential step in synthesis of steroid hormones by adrenal gland) [Ryan 1957]; 17alpha-hydroxyprogesterone + [reduced NADPH-P450 reductase] + O2 -> 11-deoxycortisol + [oxidized NADPH-P450 reductase] + H2O [Zhao 2012]; progesterone + [reduced NADPH-P450 reductase] + O2 -> 11-deoxycorticosterone + [oxidized NADPH-P450 reductase] + H2O [Zhao 2012]; 17alpha-hydroxyprogesterone + [reduced NADPH-hemoprotein reductase] + O2 -> 11-deoxycortisol + [oxidized NADPH-hemoprotein reductase] + H2O [Pallan 2015a]; progesterone + [reduced NADPH-hemoprotein reductase] + O2 -> 11-deoxycorticosterone + [oxidized NADPH-hemoprotein reductase] + H2O [Pallan 2015a]
Substrates and products in Bos taurus: 11,17-dihydroxyprogesterone + NADH + O2 -> cortisol + NAD+ + H2O [Ryan 1957]; 11beta-hydroxyprogesterone + NADH + O2 -> corticosterone + NAD+ + H2O [Ryan 1957]; 17alpha-hydroxyprogesterone + NADH + O2 -> 17,21-dihydroxyprogesterone + NAD+ + H2O [Ryan 1957, Hiwatashi 1981, Narasimhulu 1985]; DELTA5-pregnen-3beta,17alpha-diol-20-one + NADH + O2 -> ? + NAD+ + H2O [Ryan 1957]; DELTA5-pregnen-3beta-ol-20-one + NADH + O2 -> deoxycorticosterone + NAD+ + H2O (product: very small yields, presumably via dehydrogenation followed by C-21 hydroxylation) [Ryan 1957]; progesterone + NADH + O2 -> deoxycorticosterone + NAD+ + H2O [Ryan 1957, Hiwatashi 1981, Narasimhulu 1985]; (+)-benzphetamine + [reduced NADPH-cytochrome P-450 reductase] + O2 -> N-demethyl-benzphetamine + [oxidized NADPH-cytochrome P-450 reductase] + H2O [Hiwatashi 1981]; DELTA5-pregnen-3beta-ol-20-one + NADH + O2 -> deoxycorticosterone + NAD+ + H2O (no substrate of cytochrome P-450-linked mixed function oxidase system) [Hiwatashi 1981]; 17alpha-hydroxyprogesterone + NADPH + O2 -> 11-deoxycortisol + NADP+ + H2O [Kominami 1980, Bumpus 1982]; progesterone + NADPH + O2 -> deoxycorticosterone + NADP+ + H2O [Kominami 1980, Bumpus 1982, Arase 2006]; 17alpha-hydroxyprogesterone + NADPH + O2 -> 17,21-dihydroxyprogesterone + NADP+ + H2O [Arase 2006]; 17alpha-hydroxyprogesterone + NADPH + H+ + O2 -> 11-deoxycortisol + NADP+ + H2O (P450c21 catalyzes hydroxylation at C-21, 17alpha-hydroxyprogesterone is a better substrate for P450c21 than progesterone from the catalytic coupling with consumption of NADPH) [Tosha 2008]; progesterone + NADPH + H+ + O2 -> 11-deoxycorticosterone + NADP+ + H2O (P450c21 catalyzes hydroxylation at C-21) [Tosha 2008]; 17alpha-hydroxyprogesterone + [reduced NADPH-P450 reductase] + O2 -> 11-deoxycortisol + [oxidized NADPH-P450 reductase] + H2O (two 17alpha-hydroxyprogesterone molecules are bound to the enzyme, the distal one being located at the entrance of the substrate access channel and the proximal one bound in the active site) [Zhao 2012]
Cofactors in Bos taurus: NADH (NADH is 50% as effective as NADPH) [Ryan 1957]; NADPH [Ryan 1957, Tosha 2008]; cytochrome P450S21 (steroid 21-hydroxylase system consists of cytochrome P-450S21, NADPH-cytochrome P-450 reductase (EC 1.6.2.4) and steroid 21-monooxygenase (EC 1.14.99.10)) [Hiwatashi 1981]; cytochrome P450 [Tosha 2008]; heme [Zhao 2012]
Metals and ions in Bos taurus: Fe2+ (heme enzyme) [Zhao 2012]
Activators (+) in Bos taurus: Emulgen 911 [Hiwatashi 1981]; Emulgen 913 (maximum with 0.008% v/v) [Hiwatashi 1981]; lysophosphatidylcholine [Hiwatashi 1981]; sodium cholate [Hiwatashi 1981]; sodium deoxycholate [Hiwatashi 1981]; Triton X-100 [Hiwatashi 1981]; 2-mercaptoethanol [Greenfield 1980]; bovine serum albumin [Greenfield 1980]; dithiothreitol [Greenfield 1980]; EDTA [Greenfield 1980]; GSH [Greenfield 1980]; GSSG [Greenfield 1980]; L-cysteine [Greenfield 1980]; L-cystine [Greenfield 1980]; Cymal 5 (optimal concentration is 0.002%, decrease in activity above 0.05%) [Arase 2006]
Inhibitors (-) in Bos taurus: antimycin A (15% inhibition at 1mg per l) [Ryan 1957]; ascorbate (10% inhibition at 10 mM) [Ryan 1957]; azide (9% inhibition at 1 mM) [Ryan 1957]; carbon monoxide (dark 65% inhibition at 90%, light 57% inhibition at 90%) [Ryan 1957]; CuSO4 (50% inhibition at 1 mM) [Ryan 1957]; cyanide (14% inhibition at 1 mM) [Ryan 1957]; cytochrome c (complete inhibition at 0.1 mM, 0.003 mM) [Ryan 1957]; diethylaminoethyldiphenylpropylacetic acid SKF 525 A (9% inhibition at 1 mM) [Ryan 1957]; HgCl2 (complete inhibition at 0.1 mM) [Ryan 1957]; not inhibited by catalase; not inhibited by iodoacetate, o-iodosobenzoate, glutathione, EDTA, dipyridyl, quinacrine, ribonuclease, cytochrome c + CN-; not inhibited by metal ions such as Cr3+, Fe3+, Zn2+, Pb2+, Mn2+, Co2+ at 1 mM [Ryan 1957]; p-chloromercuribenzoate (complete inhibition at 1 mM, but not inhibitory at 0.1 mM) [Ryan 1957]; sodium o-(3-hydroxymercuri-2-methoxypropyl)carbamyl-phenoxyacetc acid (mersalyl) (complete inhibition at 1 mM) [Ryan 1957]; antibody to cytochrome P-450BPA [Hiwatashi 1981]; antibody to NADPH-cytochrome P-450 reductase [Hiwatashi 1981]; carbon monoxide [Hiwatashi 1981]; not inhibited by catalase; not inhibited by superoxide dismutase, cytochrome b5, NADH-cytochrome b5 reductase [Hiwatashi 1981]; Phenylisocyanide (inhibition at 0.5 mM) [Hiwatashi 1981]; ascorbate [Greenfield 1980]; CuSO4 [Greenfield 1980]; RU38486 [Belanger 1995]
KM in Bos taurus: 0.0108 mM for 17alpha-hydroxyprogesterone (37°C, pH 7.4, presence of 0.002% Cymal 5) [Arase 2006]; 0.0129 mM for progesterone (37°C, pH 7.4, presence of 0.002% Cymal 5) [Arase 2006]; Pre-steady-state and steady-state binding kinetics with 17alpha-hydroxyprogesterone, stopped-flow spectroscopic measurements, overview [Zhao 2012]; 0.0019 mM for 17alpha-hydroxyprogesterone (pH 7.4, 37°C, wild-type CYP21) [Zhao 2012]; 0.0024 mM for 17alpha-hydroxyprogesterone (pH 7.4, 37°C, CYP21 mutant T241R/L442A) [Zhao 2012]; 0.00044 mM for 17alpha-hydroxyprogesterone (recombinant enzyme, at pH 7.4 and 37°C) [Pallan 2015a]; 0.0005 mM for progesterone (recombinant enzyme, at pH 7.4 and 37°C) [Pallan 2015a]
kcat in Bos taurus: 0.172 s-1 for progesterone [Kominami 1980]; 0.322 s-1 for 17a-hydroxyprogesterone [Kominami 1980]; 0.22 s-1 for 17alpha-hydroxyprogesterone (pH 7.4, 37°C, CYP21 wild-type and mutant T241R/L442A) [Zhao 2012]; 0.078 s-1 for progesterone (recombinant enzyme, at pH 7.4 and 37°C) [Pallan 2015a]; 0.67 s-1 for 17alpha-hydroxyprogesterone (recombinant enzyme, at pH 7.4 and 37°C) [Pallan 2015a]
kcat/KM in Bos taurus: 1517 mM-1 s-1 for progesterone (recombinant enzyme, at pH 7.4 and 37°C) [Pallan 2015a]; 1567 mM-1 s-1 for 17alpha-hydroxyprogesterone (recombinant enzyme, at pH 7.4 and 37°C) [Pallan 2015a]
Specific activity in Bos taurus: 0.0052 µmol/min/mg (N-demethylation of (+)-benzphetamine) [Hiwatashi 1981]; 0.0077 µmol/min/mg (21-hydroxylation of progesterone) [Hiwatashi 1981]; 0.0195 µmol/min/mg (cytochrome P-450-linked mixed function oxidase system from adrenal gland, 21-hydroxylation of 17alpha-hydroxyprogesterone) [Hiwatashi 1981]; 0.003 µmol/min/mg (21-hydroxylation of progesterone at 26°C) [Narasimhulu 1985]; 0.0038 µmol/min/mg (21-hydroxylation of 17alpha-hydroxyprogesterone at 26°C) [Narasimhulu 1985]; 0.0144 µmol/min/mg (21-hydroxylation of progesterone) [Bumpus 1982]; 0.0452 µmol/min/mg (21-hydroxylation of 17alpha-hydroxyprogesterone) [Bumpus 1982]
Function in Bos taurus: the key substrate recognition residues are not only around the heme but also along the substrate access channel, structure-function analysis, overview [Zhao 2012]; malfunction (deficiency of this enzyme is involved in about 95% of cases of human congenital adrenal hyperplasia) [Pallan 2015a]
Localisation in Bos taurus: microsome [Ryan 1957, Hiwatashi 1981, Greenfield 1980, Narasimhulu 1985, Kominami 1980, Bumpus 1982]
Source tissue in Bos taurus: adrenal gland [Ryan 1957, Hiwatashi 1981, Greenfield 1980, Narasimhulu 1985]; adrenal cortex [Pallan 2015a]
Post-translational modification in Bos taurus: glycoprotein (3.6% carbohydrate) [Hiwatashi 1981]
Variants in Bos taurus: replacement of N-terminal membrane anchor and basic regions by the basic regions of CYP2C3 for efficient expression and purification. N-terminal membrane anchor and sequence of the basic region do not significantly affect either substrate-specificity or 21-hydroxylase activites [Arase 2006]; T241R (site-directed mutagenesis, the mutant shows improved solubility properties compared to the wild-type enzyme) [Zhao 2012]; T241R/L442A (site-directed mutagenesis, the mutant shows greatly improved solubility properties compared to the wild-type enzyme) [Zhao 2012]
Subunits in Bos taurus: steroid 21-hydroxylase system consists of cytochrome P-450S21, NADPH-cytochrome P-450 reductase, EC 1.6.2.4, and steroid 21-monooxygenase, EC 1.14.99.10 [Hiwatashi 1981]; monomer-dimer equilibrium [Narasimhulu 1985]; amino acid analysis [Bumpus 1982]; monomer (1 * 53000, calculated) [Arase 2006]; structure-function analysis, overview [Zhao 2012]
Molecular weight in Bos taurus: 47500 Da (SDS-PAGE) [Hiwatashi 1981]; 52000 Da (SDS-PAGE) [Narasimhulu 1985, Bumpus 1982]; 47000 Da (SDS-PAGE) [Kominami 1980]; 48870 Da (calculation form amino acid composition) [Bumpus 1982]; 12400 Da (gel filtration in presence of 0.12% Cymal 5, protein elutes as monomer surrounded by a micelle of detergent) [Arase 2006]; 53000 Da (1 * 53000, calculated) [Arase 2006]; 80700 Da (gel filtration in presence of 1% cholate, protein elutes as monomer surrounded by a micelle of cholate) [Arase 2006]; 167000 Da (gel filtration in presence of 0.056% Cymal 6, protein elutes as monomer surrounded by a micelle of detergent) [Arase 2006]
pH optimum in Bos taurus: 6.5-7 [Ryan 1957]; 7.4 [Hiwatashi 1981]; 7.4 (assay at) [Zhao 2012]
pH range in Bos taurus: 5.5-8 (about 50% of activity maximum at pH 5.5 and 8.0) [Ryan 1957]
Temperature optimum in Bos taurus: 37 °C (assay at) [Zhao 2012]
Storage in Bos taurus: -70°C, 0.2 M potassium phospate, pH 7.4, 20% glycerol, 0.1 mM EDTA, 3 months without loss of activity [Hiwatashi 1981]; 0°C, 50 mM Tris, pH 7.2, 20% glycerol, 0.15% emulgen, 0.1 mM dithiothreitol, 0.1 mM EDTA, several weeks spectroscopically stable [Kominami 1980]; 25°C, 50 mM Tris, pH 7.2, 20% glycerol, 0.15% emulgen, 0.1 mM dithiothreitol, 0.1 mM EDTA, several hours spectroscopically stable, without Emulgen 50% precipitation after 30 min [Kominami 1980]
Crystal structure in Bos taurus: purified recombinant His-tagged CYP21A2 mutant T241R/L442A in complex with substrate 17-hydroxyprogesterone, hanging drop vapor diffusion method, 0.2 mM protein in 50 mM potassium phosphate, pH 7.4, 20% glycerol, 0.1 mM DTT, 0.1 mM EDTA, 0.25% Cymal 5, and 50 mM NaCl, is mixed with 0.4 mM, containing 2% v/v C2H5OH, and 5-15% w/v PEG 3350, 0.5 M ammonium sulfate, and 0.1 M HEPES, pH 7.0, 20°C, few days, X-ray diffraction structure determination and analysis at 3.0 A resolution [Zhao 2012]
Cloning in Bos taurus: expressed in Escherichia coli [Tosha 2008]; gene CYP21A2 or C3B21RA, DNA and amino acid sequence determination and analysis, recombinant expression of His-tagged wild-type enzyme and mutants in Escherichia coli [Zhao 2012]
Purification in Bos taurus: enzyme system consisting of cytochrome P-450S21 and NADPH-cytochrome P-450 reductase [Hiwatashi 1981]; recombinant His-tagged wild-type enzyme and mutants from Escherichia coli by nickel affinity and anion exchange chromatography, followed by gel filtration [Zhao 2012]
Names used in Bos taurus: P450c21 [Arase 2006, Tosha 2008]; cytochrome P450 steroid 21-hydroxylase [Tosha 2008]; C3B21RA protein [Zhao 2012]; CYP21A2 [Zhao 2012, Pallan 2015a]; cytochrome p450 21A2 [Zhao 2012, Pallan 2015a]; Steroid 21-hydroxylase [Zhao 2012, Pallan 2015a]
Organism in Bos taurus: beef [Belanger 1995]

Protein in Rattus norvegicus: studied in [Lovelace 2003, Kishimoto 2004, Supornsilchai 2005]
Substrates and products in Rattus norvegicus: progesterone + NADH + O2 -> deoxycorticosterone + NAD+ + H2O [Lovelace 2003]; 17-hydroxy-progesterone + NADH + O2 -> 17-hydroxy-11-deoxy-corticosterone + NAD+ + H2O (isozyme CYP2D) [Kishimoto 2004]; allopregnanolone + NADH + O2 -> 21-hydroxy-allopregnanolone + NAD+ + H2O (isozyme CYP2D4, CYP2D6) [Kishimoto 2004]; progesterone + NADH + O2 -> deoxycorticosterone + NAD+ + H2O (isozyme CYP2D) [Kishimoto 2004]
Cofactors in Rattus norvegicus: NADH [Lovelace 2003, Kishimoto 2004]
Inhibitors (-) in Rattus norvegicus: fluoxetine (50% inhibition at 0.002 mM, substrate allopregnanolone) [Kishimoto 2004]; quinidine [Kishimoto 2004]; resveratrol (decreases adrenal enzyme expression in vivo and in cell culture. Corticosterone production is inhibited 47% by 0.05 mM resveratrol in vitro and 20% ex vivo, while progesterone production is elevated to 400% of control in vitro) [Supornsilchai 2005]
Localisation in Rattus norvegicus: microsome (microsomal steroid 21-hydroxylation is not catalyzed by P450c21, but by CYP2D isoforms) [Kishimoto 2004]
Source tissue in Rattus norvegicus: astrocyte (cultured cell) [Lovelace 2003]; brain [Kishimoto 2004]; adrenal cortex [Supornsilchai 2005]
Names used in Rattus norvegicus: CYP2D [Kishimoto 2004]

Protein in Sus scrofa: studied in [Haniu 1987]; pig [Yuan 1983]
Substrates and products in Sus scrofa: 17alpha-hydroxyprogesterone + NADH + O2 -> 17,21-dihydroxyprogesterone + NAD+ + H2O [Yuan 1983]; progesterone + NADH + O2 -> deoxycorticosterone + NAD+ + H2O [Yuan 1983]
Cofactors in Sus scrofa: heme (0.8 mol/mol peptide) [Yuan 1983]
KM in Sus scrofa: 0.0055 mM for progesterone [Yuan 1983]; 0.0055 mM for 17-hydroxyprogesterone [Yuan 1983]
Source tissue in Sus scrofa: adrenal cortex [Yuan 1983]
Subunits in Sus scrofa: amino acid analysis, N-terminal sequence, comparison with other cytochromes P-450 [Yuan 1983]
Molecular weight in Sus scrofa: 54000 SDS-PAGE [Haniu 1987]; 54000 Da (SDS-PAGE, chromatography on Sephadex) [Yuan 1983]
Organism in Sus scrofa: pig [Haniu 1987]

Protein in Oncorhynchus mykiss: rainbow trout [Blom 2001]
Natural substrates and products in Oncorhynchus mykiss: 17-hydroxyprogesterone + NADPH + O2 -> corticosteroids + NADP+ + H2O [Blom 2001]
Substrates and products in Oncorhynchus mykiss: 17alpha-hydroxyprogesterone + NADH + O2 -> 17,21-dihydroxyprogesterone + NAD+ + H2O [Blom 2001]
Inhibitors (-) in Oncorhynchus mykiss: progesterone [Blom 2001]
KM in Oncorhynchus mykiss: 0.0038 mM for 17-hydroxyprogesterone (head kidney microsomes) [Blom 2001]; 0.031 mM for 17-hydroxyprogesterone (liver microsomes) [Blom 2001]
Source tissue in Oncorhynchus mykiss: interrenal cell [Blom 2001]; liver [Blom 2001]
pH range in Oncorhynchus mykiss: 7.5-8.5 [Blom 2001]

Protein in Anguilla japonica: studied in [Li 2003]
Substrates and products in Anguilla japonica: no substrate: 17alpha-hydroxy-progesterone [Li 2003]; progesterone + NADH + O2 -> 11-deoxycorticosterone + NAD+ + H2O [Li 2003]
Cofactors in Anguilla japonica: cytochrome P450 [Li 2003]; NADH [Li 2003]
Source tissue in Anguilla japonica: kidney (anterior qurter of head kidney) [Li 2003]; no activity in: gill, heart, liver, intestine, kidney, immature gonad, skeletal muscle [Li 2003]

Protein in Cavia porcellus: expression in human embryonic kidney 293 cells [Martineau 2003]
Substrates and products in Cavia porcellus: 17alpha-hydroxy-progesterone + NADH + O2 -> 17alpha-hydroxy-11-deoxy-corticosterone + NAD+ + H2O (preferred substrate) [Martineau 2003]; progesterone + NADH + O2 -> deoxycorticosterone + NAD+ + H2O [Martineau 2003]
Source tissue in Cavia porcellus: adrenal gland (sole source of enzyme expression) [Martineau 2003]

References:
[Ryan 1957] Ryan, K.J.; Engel, L.L. Hydroxylation of steroids at carbon 21 (1957), J. Biol. Chem., 225, 103-114.
[Hiwatashi 1981] Hiwatashi, A.; Ichikawa, Y. Purification and reconstitution of the steroid 21-hydroxylase system (cytochrome P-450-linked mixed function oxidase system) of bovine adrenocortical microsomes (1981), Biochim. Biophys. Acta, 664, 33-48.
[Greenfield 1980] Greenfield, N.; Ponticorvo, L.; Chasalow, F.; Lieberman, S. Activation and Inhibition of the adrenal steroid 21-hydroxylation system by cytosolic constituents: influence of glutathione, glutathione reductase, and ascorbate (1980), Arch. Biochem. Biophys., 200, 232-244.
[Haniu 1987] Haniu, M.; Yanagibashi, K.; Hall, P.F.; Shively, J.E. Complete amino acid sequence of 21-hydroxylase cytochrome p-450 from porcine adrenal mircosomes (1987), Arch. Biochem. Biophys., 254, 380-384.
[Narasimhulu 1985] Narasimhulu, S.; Eddy, C.R. Adrenal microsomal hydroxylating system: purification and substrate binduing properties of cytochrome P-450C-21 (1985), Biochemistry, 24, 4287-4294.
[Blom 2001] Blom, S.; F๖rlin, L.; Andersson, T.B. Characterisation of head kidney and liver microsomal 17-hydroxyprogesterone 21-hydrolase activity in rainbow trout (Oncorhynchus mykiss) and the lack of regulatory effects of ACTH (2001), Fish Physiol. Biochem., 24, 1-8.
[Belanger 1995] Belanger, A.; Tremblay, Y.; Vallee, M.; Provencher, P.H.; Perron, S. Regulation of 21 hydroxylase activity by steroids (1995), Endocr. Res., 21, 329-41.
[Yuan 1983] Yuan, P.M.; Nakajin, S.; Haniu, M.; Shinoda, M.; Hall, P.F.; Shively, J.E. Steroid 21-hydroxylase (cytochrome P-450) from porcine adrenocorticla microsomes: microsequence analysis of cysteine-containing peptides (1983), Biochemistry, 22, 143-149.
[Kominami 1980] Kominami, S.; Ochi, H.; Kobayashi, Y.; Takemori, S. Studies on the steroid hydroxylation system in adrenal cortex microsomes (1980), J. Biol. Chem., 255, 3386-3394.
[Bumpus 1982] Bumpus, J.A.; Dus, K. Bovine adrenocortical microsomal hemeproteins P-45017alpha and P-450C-21: Isolation, partial characterization, and comparison to P-450SCC (1982), J. Biol. Chem., 257, 12696-12704.
[Lovelace 2003] Lovelace, M.; Watson, T.G.; Stephenson, G.L. Steroid 21-hydroxylase expression in cultured rat astrocytes (2003), Brain Res. Bull., 61, 609-615.
[Kishimoto 2004] Kishimoto, W.; Hiroi, T.; Shiraishi, M.; Osada, M.; Imaoka, S.; Kominami, S.; Igarashi, T.; Funae, Y. Cytochrome P450 2D catalyze steroid 21-hydroxylation in the brain (2004), Endocrinology, 145, 699-705.
[Li 2003] Li, Y.Y.; Inoue, K.; Takei, Y. Interrenal steroid 21-hydroxylase in eels: primary structure, progesterone-specific activity and enhanced expression by ACTH (2003), J. Mol. Endocrinol., 31, 327-340.
[Martineau 2003] Martineau, I.; Belanger, A.; Tchernof, A.; Tremblay, Y. Molecular cloning and expression of guinea pig cytochrome P450c21 cDNA (steroid 21-hydroxylase) isolated from the adrenals (2003), J. Steroid Biochem. Mol. Biol., 86, 123-132.
[Arase 2006] Arase, M.; Waterman, M.R.; Kagawa, N. Purification and characterization of bovine steroid 21-hydroxylase (P450c21) efficiently expressed in Escherichia coli (2006), Biochem. Biophys. Res. Commun., 344, 400-405.
[Supornsilchai 2005] Supornsilchai, V.; Svechnikov, K.; Seidlova-Wuttke, D.; Wuttke, W.; Soeder, O. Phytoestrogen resveratrol suppresses steroidogenesis by rat adrenocortical cells by inhibiting cytochrome P450 c21-hydroxylase (2005), Horm. Res., 64, 280-286.
[Tosha 2008] Tosha, T.; Kagawa, N.; Arase, M.; Waterman, M.; Kitagawa, T. Interaction between substrate and oxygen ligand responsible for effective O-O bond cleavage in bovine cytochrome P450 steroid 21-hydroxylase proved by Raman spectroscopy (2008), J. Biol. Chem., 283, 3708-3717.
[Zhao 2012] Zhao, B.; Lei, L.; Kagawa, N.; Sundaramoorthy, M.; Banerjee, S.; Nagy, L.D.; Guengerich, F.P.; Waterman, M.R. Three-dimensional structure of steroid 21-hydroxylase (cytochrome P450 21A2) with two substrates reveals locations of disease-associated variants (2012), J. Biol. Chem., 287, 10613-10622.
[Pallan 2015a] Pallan, P.S.; Wang, C.; Lei, L.; Yoshimoto, F.K.; Auchus, R.J.; Waterman, M.R.; Guengerich, F.P.; Egli, M. Human cytochrome P450 21A2, the major steroid 21-hydroxylase: structure of the enzyme-progesterone substrate complex and rate-limiting C-H bond cleavage (2015), J. Biol. Chem., 290, 13128-13143.